GHRP-6, Lys(3)-
Mus musculus, Comparative Toxicogenomics Database, MeSH C520836

Interactions in context:
- GHRP-6, Lys(3)- inhibits the reaction [GHRL protein results in decreased susceptibility to Uranyl Nitrate] (PMID 26529667)

Effects on cell and tissue processes:
- GHRP-6, Lys(3)- inhibits the reaction [GHRL protein inhibits the reaction [Uranyl Nitrate results in increased positive regulation of apoptotic process]], in Osteoblasts, Cell Line (PMID 26529667)
- GHRP-6, Lys(3)- inhibits the reaction [GHRL protein inhibits the reaction [Uranyl Nitrate results in increased positive regulation of p38MAPK cascade]], in Osteoblasts, Cell Line (PMID 26529667)
- GHRP-6, Lys(3)- inhibits the reaction [GHRL protein inhibits the reaction [Uranyl Nitrate results in increased positive regulation of reactive oxygen species biosynthetic process]], in Osteoblasts, Cell Line (PMID 26529667)
